Network: Mannose type O-glycan biosynthesis, Rib-ol-5P to CDP-Rib-ol
KEGG network element N00698, Homo sapiens
Type: Reference

Definition:
CTP+Rib-ol-5P -- ISPD -> CDP-Rib-ol

Steps:
Step 1: CTP+Rib-ol-5P (CTP+D-Ribitol 5-phosphate) is converted or moved to CDP-Rib-ol (CDP-ribitol) by ISPD (CRPPA).

Metabolites:
  CTP (C00063)
  D-Ribitol 5-phosphate (C01068)
  CDP-ribitol (C00789)

Genes:
  ISPD; isoprenoid synthase domain containing (GeneID 729920)

Network maps:
  O-Glycan biosynthesis (nt06013)

Pathways:
  Mannose type O-glycan biosynthesis (hsa00515)
